General carotenoid metabolic pathway in horticultural crops
Carotenoid metabolism and regulation in horticultural crops. Hui Yuan, et al. Hortic Res. 2015;2:15036. PMC4591682, F1

General carotenoid metabolic pathway in horticultural crops. PSY catalyzes the first committed condensation step from GGPP to produce the first C40 carotene, phytoene. Following several desaturation and isomerization steps, lycopene is produced. The next cyclization yields the α-carotene and β-carotene branches. A wide range of carotenoids are degraded by CCDs or NCEDs to produce apocarotenoids. IPP, isopentenyl diphosphate; DMAPP, dimethylallyl diphosphate; GGPP, geranylgeranyl diphosphate; IPI, isopentenyl diphosphate isomerase; GGPPS, GGPP synthase; PSY, phytoene synthase; PDS, phytoene desaturase; Z-ISO, ζ-carotene isomerase; ZDS, ζ-carotene desaturase; CRTISO, carotenoid isomerase; LCYE, lycopene ε-cyclase; LCYB, lycopene β-cyclase; CHYB, β-carotene hydroxylase; CYP97C, cytochrome P450-type monooxygenase 97C; ZEP, zeaxanthin epoxidase; VDE, violaxanthin de-epoxidase; CCS, capsanthin-capsorubin synthase; NXS, neoxanthin synthase; CCD, carotenoid cleavage dioxygenase; NCED, 9-cis-epoxycarotenoid dioxygenase. Metabolites are bolded and colored according to their compound colors, whereas black indicates no color. Enzymes and regulators are not bolded. Solid arrows indicate biosynthesis and dashed arrows indicate degradation PSY regulators are colored in blue. Dotted rectangles separate different groups of carotenoids.

Text mining of the figure suggests these Homo sapiens genes: CCS, PIF1, RIT2, RUNX2, SLC26A4
